A pathway in Homo sapiens.

Steps of the pathway (the order is not curated; it follows the arrows of the diagram):
1. ITGB6 inhibits LTBP1
2. LTBP1 inhibits TGFB1
3. (TGFB1, INHBA) leads to TGFBR2
4. (TGFB1, INHBA) leads to TGFBR1
5. TGFBR1 binds TGFBR2 (inhibited by (FKBP1A, BAMBI))
6. THBS1 inhibits LTBP1
7. FST inhibits INHBA
8. NOG inhibits BMP4
9. (TGFBR1, TGFBR2) binds (SMAD9, SMAD1, SMAD3, SMAD2, SMAD5) (promoted by ZFYVE9)
10. (TGFBR1, TGFBR2) modifies (SMAD9, SMAD1, SMAD3, SMAD2, SMAD5) (inhibited by (LEFTY1, LEFTY2); PMID 20621048)
11. MIR302A leads to (LEFTY1, LEFTY2) (PMID 20621048)
12. ENG binds TGFBR1
13. ENG binds TGFBR3
14. WNT1 leads to CTNNB1
15. CTNNB1 leads to LEF1
16. LIF leads to JAK1
17. JAK1 leads to STAT3
18. TNF leads to MAPK9
19. MAPK9 leads to JUN
20. JUN leads to FOS
21. TFE3 leads to SERPINE1
22. IFNG leads to STAT1
23. STAT1 leads to SMAD7
24. TGFB1 leads to SMAD2
25. SMAD2 leads to SMAD6
26. SMAD2 leads to SMAD7
27. BMP4 leads to SMAD1
28. SMAD1 leads to SMAD6
29. SMAD1 leads to SMAD7
30. TNF leads to NFKB1
31. NFKB1 leads to SMAD7
32. EGF leads to HRAS
33. HRAS leads to MAPK3
34. HRAS leads to (TGIF (TGIF1), SKI, SKIL)
35. (TGIF (TGIF1), SKI, SKIL) inhibits (EP300, CREBBP)

Also drawn, without a connecting line: SPP1; ZFHX1B (ZEB2); RUNX2; RUNX3; FOXH1; ZNF423

Gene products (55): TGFBR3, ZEB2, TGFB1, SMAD9, JAK1, MAPK9, SMAD1, RUNX2, TGIF1, SKI, SMAD4, BMP4, TNF, FST, FKBP1A, SPP1, WNT1, TGFBR2, THBS1, LIF, NOG, LEF1, ENG, SMAD6, SKIL, ZNF423, MAPK3, RUNX3, TGFBR1, NFKB1, SMAD3, BAMBI, EP300, SERPINE1, INHBA, LTBP1, SMAD2, STAT3, MIR302A, ZFYVE9, IFNG, JUN, SMAD7, FOXH1, HRAS, CTNNB1, FOS, TFE3, EGF, STAT1, CREBBP, SMAD5, ITGB6, LEFTY1, LEFTY2

This is the pathway: TGF-beta receptor signaling
Organism: Homo sapiens. WikiPathways WP560.
Classified as: transforming growth factor-beta superfamily mediated signaling pathway; transforming growth factor-beta Smad dependent signaling pathway; signaling pathway

The Transforming growth factor beta (TGFβ) signaling pathway is involved in many cellular processes in both the adult organism and the developing embryo including cell growth, cell differentiation, apoptosis, cellular homeostasis and other cellular functions. In spite of the wide range of cellular processes that the TGFβ signaling pathway regulates, the process is relatively simple. TGFβ superfamily ligands bind to a type II receptor, which recruits and phosphorylates a type I receptor. The type I receptor then phosphorylates receptor-regulated SMADs (R-SMADs) which can now bind the coSMAD SMAD4. R-SMAD/coSMAD complexes accumulate in the nucleus where they act as transcription factors and participate in the regulation of target gene expression. (source: WikiPedia).


Proteins on this pathway have targeted assays available via the CPTAC Assay Portal.

Diagram labels: Ligands; Accessory receptor; Repressors; Rsmads; Co-smads; Cofactors; Co-Smads; Cofactor; R-Smads
Notes on components:
- THBS1: there are 5 types of tsp
References:
- Massague J et al. (2000) TGFbeta signaling in growth control, cancer, and heritable disorders. Cell. PMID 11057902
- Massague J (2000) How cells read TGF-beta signals. Nat Rev Mol Cell Biol. PMID 11252892
- Ivey KN et al. (2010) MicroRNAs as regulators of differentiation and cell fate decisions. Cell Stem Cell. PMID 20621048